Pathway: heme O biosynthesis
Organism: Acinetobacter baylyi (strain ATCC 33305 / BD413 / ADP1)

Class: Porphyrin-containing compound metabolism

Sub-pathway: heme O from protoheme
Step 1 of 1: Protoheme IX farnesyltransferase, gene cyoE (ACIAD2429), UniProt Q6F9R1, EC 2.5.1.141
  heme b + (2E,6E)-farnesyl diphosphate + H2O = Fe(II)-heme o + diphosphate [RHEA:28070]
  Location: Cell inner membrane; Multi-pass membrane protein
  Function: Converts heme B (protoheme IX) to heme O by substitution of the vinyl group on carbon 2 of heme B porphyrin ring with a hydroxyethyl farnesyl side group.
  Evidence for the pathway: by sequence model
